The Sigma Non-opioid Intracellular Receptor (S1R) Family (TC 8.A.63)
============================================================

Transporter Classification Database family. Class 8: Accessory Factors Involved in Transport; subclass 8.A: Auxiliary transport proteins. 6 transport systems.

8.A.63.1.1  Sigma-1 non-opioid intracellular receptor SGMR-1, OPRS1, SRBP, AAG8, S1R) of 223 aas and 2 or 3 TMSs. It influences the activities of various channels and carriers including L-type Ca2+ channels (Tchedre et al. 2008) and the dopamine transporter, DAT (2.A.22.1.3; Hong et al. 2017). Sigma-1 receptors play a negative modulation role on N-type Ca2+ channels involving chaperone-mediated direct interactions (Zhang et al. 2017). The sigma-1 receptor is a theraputic target in retinal disease (Smith et al. 2018). The sigma1R E102Q mutant exhibits an anomalous response to cytosolic calcium levels, altered affinity for target proteins, and a loss of response to regulatory ligands, and these modifications may contribute to the onset of juvenile ALS (Rodríguez-Muñoz et al. 2020). Sigmar1 localizes to mitochondrial membranes and is indispensable for maintaining mitochondrial respiratory homeostasis in cardiomyocytes (Abdullah et al. 2021). It helps to locate endoplasmic reticulum calcium channels, regulates calcium homeostasis, and acts as a molecular chaperone to control cell fate and participate in signal transduction. It plays a role in protecting neurons through a variety of signaling pathways and participates in the regulation of cognition and motor behavior closely related to neurodegenerative diseases. Sig-1R is a target for alleviating Alzheimer's disease and other neurodegenerative diseases (Wu et al. 2021). S1R interacts with the Muscarinic acetylcholine receptor, M2R, to reduce both its PM expression and function (Liu et al. 2024).
  Example: Sigma-1 receptor of Homo sapiens
  Protein: SIGMAR1 (Q99720) - Sigma non-opioid intracellular receptor 1 - Homo sapiens (Human) - 2 TMS - Nucleus inner membrane
  Structures: 5hk1, 5HK2, 6DJZ, 6DK0, 6DK1

8.A.63.1.2  The ERG2 and sigma1 receptor-like protein of 194 aas and 2 TMSs
  Example: Sigma-1 recpeptor of Trichosporon oleaginosus
  Protein: KLT40488 - KLT40488.1 ERG2 and sigma1 receptor-like protein - Cutaneotrichosporon oleaginosum - 2 TMS

8.A.63.1.3  C-8 sterol isomerase of 217 aas and 3 TMSs.
  Example: isomerase of Candida dubliniensis
  Protein: B9W6N1 - C-8 sterol isomerase, putative - Candida dubliniensis (strain CD36 / ATCC MYA-646 / CBS 7987 / NCPF 3949 / NRRL Y-17841) (Yeast) - 3 TMS

8.A.63.1.4  Uncharacterized protein of 374 aas and 2 - 3 TMSs.
  Example: UP of Vitis vinifera (Grape)
  Protein: D7T701 - Putative uncharacterized protein - Vitis vinifera (Grape) - 1 TMS

8.A.63.1.5  Uncharacterized protein of 228 aas and 3 mildly hydrophobic peaks.
  Example: UP of Caenorhabditis elegans
  Protein: W08F4.3 (O02109) - Uncharacterized protein - Caenorhabditis elegans

8.A.63.1.6  C8 sterol isomerase of 191 aas and 1 - 3 putative TMSs.
  Example: Isomerase of Mycobacterium gilvum
  Protein: E6TG36 - C-8 sterol isomerase - Mycobacterium gilvum (strain DSM 45189 / LMG 24558 / Spyr1) - 1 TMS